CMP-3-deoxy-D-manno-octulosonate biosynthesis in Bradyrhizobium diazoefficiens (strain JCM 10833 / BCRC 13528 / IAM 13628 / NBRC 14792 / USDA 110)

Class: Nucleotide-sugar biosynthesis

Sub-pathway: CMP-3-deoxy-D-manno-octulosonate from 3-deoxy-D-manno-octulosonate and CTP
Step 1 of 1: 3-deoxy-manno-octulosonate cytidylyltransferase, gene kdsB (bll1422), UniProt Q89UJ4, EC 2.7.7.38
  3-deoxy-alpha-D-manno-oct-2-ulosonate + CTP = CMP-3-deoxy-beta-D-manno-octulosonate + diphosphate [RHEA:23448]
  Location: Cytoplasm
  Function: Activates KDO (a required 8-carbon sugar) for incorporation into bacterial lipopolysaccharide in Gram-negative bacteria.
  Evidence for the pathway: by sequence model
